Regulon: TreR regulon
Species: Thermoanaerobacter ethanolicus X514
Database: RegPrecise 3
Biological process: Trehalose utilization
Effector: Trehalose
Regulator family: LacI
Regulator locus tag: Teth514_2197
Regulog: TreR - Thermoanaerobacterales
Regulator type: Transcription factor
Regulation mode: repressor
Size: 5 genes in 2 operons
Method: comparative genomics reconstruction; positions are relative to the first gene's start codon

Regulated operons:
- treR. Site: AACTGTAAGCGGTTACAGTA at -41 (score 7.1). Genes: treR (Teth514_2197): Predicted trehalose utilization transcriptional regulator, LacI family.
- treF-treG-treE-treP. Site: AATTGTAAGCGCTTACAGTT at -74 (score 6.6). Genes: treF (Teth514_2196): Predicted trehalose utilization ABC transporter, permease protein 1; treG (Teth514_2195): Predicted trehalose utilization ABC transporter, permease protein 2; treE (Teth514_2194): Predicted trehalose utilization ABC transporter, substrate-binding protein; treP (Teth514_2193): Trehalose phosphorylase (EC 2.4.1.64).
